A KEGG ortholog group

Pathways
MAPK signaling pathway - fly (map04013)
Ras signaling pathway (map04014)
Cellular senescence (map04218)
Dorso-ventral axis formation (map04320)
Human T-cell leukemia virus 1 infection (map05166)
Pathways in cancer (map05200)
Renal cell carcinoma (map05211)

Functional classification
KEGG Orthology (KO) > Brite Hierarchies > Protein families: genetic information processing > Transcription factors
Transcription factors > Eukaryotic type > Helix-turn-helix > Tryptophan clusters Ets-type

Name of this ortholog: C-ets-1
KEGG ortholog K02678
Symbol: ETS1, pnt

Genes in model organisms
Homo sapiens (human): ETS1, ETS2
Mus musculus (house mouse): Ets1
Drosophila melanogaster (fruit fly): pnt
Rattus norvegicus (rat): Ets1
Danio rerio (zebrafish): ets1

References
Watson DK et al. Mammalian ets-1 and ets-2 genes encode highly conserved proteins. Proc Natl Acad Sci U S A 85:7862-6 (1988) PMID:2847145
Klambt C. The Drosophila gene pointed encodes two ETS-like proteins which are involved in the development of the midline glial cells. Development 117:163-76 (1993) PMID:8223245
